microRNA: gga-miR-26a-5p
Species: Homo sapiens
Database: miRTarBase
Content: experimentally tested microRNA to target interactions; genes are those of the organism named

Repressed targets with strong evidence (1):
- NEK6 (NIMA related kinase 6): Luciferase reporter assay; PMID 24795301
